MNXR202430: reaction in the MetaNetX namespace

Reaction: uracil (MNXM1368456) [side 1] + Na(+) (MNXM27) [side 1] = uracil (MNXM1368456) [side 2] + Na(+) (MNXM27) [side 2]
Mass and charge balanced. Transport between compartments.

The same reaction in each source database:
- Rhea 76275: uracil(out) + Na(+)(out) = uracil(in) + Na(+)(in)
